MNXR193489: reaction in the MetaNetX namespace

Reaction: UDP + alpha-D-Glc-(1->4)-alpha-D-Gal-(1->3)-alpha-D-GlcNAc-diphospho-ditrans,octacis-undecaprenol + H(+) = UDP-alpha-D-glucose + alpha-D-Gal-(1->3)-alpha-D-GlcNAc-di-trans,octa-cis-undecaprenyl diphosphate
Mass and charge balanced.
Compounds:
- UDP (MNXM1102128; chebi:58223), C9H11N2O12P2, charge -3, SMILES O=C1C=CN([C@@H]2O[C@H](COP(=O)([O-])OP(=O)([O-])[O-])[C@@H](O)[C@H]2O)C(=O)N1
- alpha-D-Glc-(1->4)-alpha-D-Gal-(1->3)-alpha-D-GlcNAc-diphospho-ditrans,octacis-undecaprenol (MNXM1132520; metacycM:CPD-23779), C75H123NO22P2, charge -2, SMILES CC(=O)N[C@H]1[C@@H](OP(=O)([O-])OP(=O)([O-])OC/C=C(/C)CC/C=C(/C)CC/C=C(/C)CC/C=C(/C)CC/C=C(/C)CC/C=C(/C)CC/C=C(/C)CC/C=C(/C)CC/C=C(\C)CC/C=C(\C)CCC=C(C)C)O[C@H](CO)[C@@H](O)[C@@H]1O[C@H]1O[C@H](CO)[C@H](O[C@H]2O[C@H](CO)[C@@H](O)[C@H](O)[C@H]2O)[C@H](O)[C@H]1O
- H(+) (MNXM1; mnx:PROTON), H, charge 1, SMILES [H+]
- UDP-alpha-D-glucose (MNXM1364019; chebi:58885), C15H22N2O17P2, charge -2, SMILES O=C1C=CN([C@@H]2O[C@H](COP(=O)([O-])OP(=O)([O-])O[C@H]3O[C@H](CO)[C@@H](O)[C@H](O)[C@H]3O)[C@@H](O)[C@H]2O)C(=O)N1
- alpha-D-Gal-(1->3)-alpha-D-GlcNAc-di-trans,octa-cis-undecaprenyl diphosphate (MNXM1368527; chebi:133491), C69H113NO17P2, charge -2, SMILES CC(=O)N[C@H]1[C@@H](OP(=O)([O-])OP(=O)([O-])OC/C=C(/C)CC/C=C(/C)CC/C=C(/C)CC/C=C(/C)CC/C=C(/C)CC/C=C(/C)CC/C=C(/C)CC/C=C(/C)CC/C=C(\C)CC/C=C(\C)CCC=C(C)C)O[C@H](CO)[C@@H](O)[C@@H]1O[C@H]1O[C@H](CO)[C@H](O)[C@H](O)[C@H]1O
EC numbers: 2.4.1

The same reaction in each source database:
- MetaCyc RXN-21879: UDP-alpha-D-glucose + alpha-D-Gal-(1->3)-alpha-D-GlcNAc-PP-Und => UDP + alpha-D-Glc-(1->4)-alpha-D-Gal-(1->3)-alpha-D-GlcNAc-diphospho-ditrans,octacis-undecaprenol + H+
